Curated chemical-gene interactions, Comparative Toxicogenomics Database (part 3 of 3)
Organism: Homo sapiens

- [Estradiol co-treated with the compound co-treated with Medroxyprogesterone Acetate] results in increased expression of RPN1 mRNA (PMID 20823114)
- [Estradiol co-treated with the compound co-treated with Medroxyprogesterone Acetate] results in increased expression of RPS6KB1 mRNA (PMID 20823114)
- [Estradiol co-treated with the compound co-treated with Medroxyprogesterone Acetate] results in decreased expression of RPSA mRNA (PMID 20823114)
- [Estradiol co-treated with the compound co-treated with Medroxyprogesterone Acetate] results in decreased expression of RPSAP12 mRNA (PMID 20823114)
- [Estradiol co-treated with the compound co-treated with Medroxyprogesterone Acetate] results in decreased expression of RPSAP28 mRNA (PMID 20823114)
- [Estradiol co-treated with the compound co-treated with Medroxyprogesterone Acetate] results in decreased expression of RPSAP3 mRNA (PMID 20823114)
- [Estradiol co-treated with the compound co-treated with Medroxyprogesterone Acetate] results in decreased expression of RPSAP31 mRNA (PMID 20823114)
- [Estradiol co-treated with the compound co-treated with Medroxyprogesterone Acetate] results in decreased expression of S100A14 mRNA (PMID 20823114)
- [Estradiol co-treated with the compound co-treated with Medroxyprogesterone Acetate] results in increased expression of SARAF mRNA (PMID 20823114)
- [Estradiol co-treated with the compound co-treated with Medroxyprogesterone Acetate] results in increased expression of SCAMP4 mRNA (PMID 20823114)
- [Estradiol co-treated with the compound co-treated with Medroxyprogesterone Acetate] results in decreased expression of SDCBP mRNA (PMID 20823114)
- [Estradiol co-treated with the compound co-treated with Medroxyprogesterone Acetate] results in increased expression of SEMA3A mRNA (PMID 20823114)
- [Estradiol co-treated with the compound co-treated with Medroxyprogesterone Acetate] results in decreased expression of SEPTIN11 mRNA (PMID 20823114)
- [Estradiol co-treated with Medroxyprogesterone Acetate co-treated with the compound co-treated with Decitabine] results in increased expression of SFN mRNA (PMID 22534328)
- [Estradiol co-treated with Medroxyprogesterone Acetate co-treated with the compound] results in increased expression of SFN protein (PMID 22534328)
- [Estradiol co-treated with the compound co-treated with Medroxyprogesterone Acetate] results in decreased expression of SIRPB1 mRNA (PMID 20823114)
- [Progesterone co-treated with the compound] results in increased expression of SLC2A1 protein (PMID 18948400)
- the compound results in increased expression of and results in increased stability of SLC2A5 mRNA (PMID 12820898)
- N-(2-(4-bromocinnamylamino)ethyl)-5-isoquinolinesulfonamide inhibits the reaction [the compound results in increased expression of and results in increased stability of SLC2A5 mRNA] (PMID 12820898)
- N-(2-(4-bromocinnamylamino)ethyl)-5-isoquinolinesulfonamide inhibits the reaction [the compound results in increased expression of SOD2 mRNA] (PMID 20685861)
- protein kinase inhibitor peptide inhibits the reaction [the compound results in increased activity of SOD2 protein] (PMID 12093828)
- bisphenol A affects the reaction [the compound affects the expression of SOX1 mRNA] (PMID 31400064)
- bisphenol A affects the reaction [the compound affects the expression of SOX1 protein] (PMID 31400064)
- Methylmercury Compounds affects the reaction [the compound affects the expression of SOX1 mRNA] (PMID 31400064)
- Methylmercury Compounds affects the reaction [the compound affects the expression of SOX1 protein] (PMID 31400064)
- Paraquat affects the reaction [the compound affects the expression of SOX1 mRNA] (PMID 31400064)
- Paraquat affects the reaction [the compound affects the expression of SOX1 protein] (PMID 31400064)
- Organophosphates inhibits the reaction [the compound results in increased expression of SREBF2 mRNA] (PMID 38603619)
- [Estradiol co-treated with the compound co-treated with Medroxyprogesterone Acetate] results in decreased expression of SRSF7 mRNA (PMID 20823114)
- fluorene-9-bisphenol inhibits the reaction [the compound results in increased expression of STAR mRNA] (PMID 35987080)
- [IMOL S-140 co-treated with triphenyl phosphate co-treated with tris(chloroethyl)phosphate co-treated with diphenylcresyl phosphate co-treated with tert-butylphenyl diphenyl phosphate co-treated with tri-xylenyl phosphate] inhibits the reaction [the compound results in increased expression of STAR mRNA] (PMID 38603619)
- Organophosphates inhibits the reaction [the compound results in increased expression of STAR mRNA] (PMID 38603619)
- [tris(2-butoxyethyl) phosphate co-treated with tri-(2-chloroisopropyl)phosphate co-treated with tris(1,3-dichloro-2-propyl)phosphate co-treated with santicizer 148 co-treated with 2-ethylhexyldiphenylphosphate co-treated with tributyl phosphate] inhibits the reaction [the compound results in increased expression of STAR mRNA] (PMID 38603619)
- [Estradiol co-treated with the compound co-treated with Medroxyprogesterone Acetate] results in decreased expression of STK38 mRNA (PMID 20823114)
- [Estradiol co-treated with the compound co-treated with Medroxyprogesterone Acetate] results in decreased expression of SULF1 mRNA (PMID 20823114)
- [Estradiol co-treated with the compound co-treated with Medroxyprogesterone Acetate] results in decreased expression of TAGLN mRNA (PMID 20823114)
- [Estradiol co-treated with the compound co-treated with Medroxyprogesterone Acetate] results in decreased expression of TCEA1 mRNA (PMID 20823114)
- [Estradiol co-treated with the compound co-treated with Medroxyprogesterone Acetate] results in increased expression of TERT mRNA (PMID 20823114)
- [Estradiol co-treated with the compound co-treated with Medroxyprogesterone Acetate] results in decreased expression of TNC mRNA (PMID 20823114)
- the compound inhibits the reaction [Lipopolysaccharides results in increased expression of TNF mRNA] (PMID 20388727)
- the compound inhibits the reaction [Lipopolysaccharides results in increased expression of TNF protein] (PMID 12538815)
- the compound inhibits the reaction [Lipopolysaccharides results in increased secretion of TNF protein] (PMID 20388727)
- [Estradiol co-treated with Medroxyprogesterone Acetate co-treated with the compound co-treated with Decitabine] results in increased expression of TP53 protein (PMID 22534328)
- [Estradiol co-treated with Medroxyprogesterone Acetate co-treated with the compound] results in increased expression of TP53 protein (PMID 22534328)
- [Estradiol co-treated with the compound co-treated with Medroxyprogesterone Acetate] results in increased expression of TPI1 mRNA (PMID 20823114)
- [Estradiol co-treated with the compound co-treated with Medroxyprogesterone Acetate] results in decreased expression of TPSG1 mRNA (PMID 20823114)
- [Estradiol co-treated with the compound co-treated with Medroxyprogesterone Acetate] results in increased expression of TXN mRNA (PMID 20823114)
- [Estradiol co-treated with the compound co-treated with Medroxyprogesterone Acetate] results in increased expression of UBE2D4 mRNA (PMID 20823114)
- [Estradiol co-treated with the compound co-treated with Medroxyprogesterone Acetate] results in decreased expression of UGCG mRNA (PMID 20823114)
- [Estradiol co-treated with the compound co-treated with Medroxyprogesterone Acetate] results in decreased expression of UGT2B15 mRNA (PMID 20823114)
- [Estradiol co-treated with the compound co-treated with Medroxyprogesterone Acetate] results in increased expression of USP12 mRNA (PMID 20823114)
- [Azacitidine co-treated with Estradiol co-treated with the compound co-treated with Medroxyprogesterone Acetate] results in increased expression of VIM protein (PMID 20823114)
- [Estradiol co-treated with the compound co-treated with Medroxyprogesterone Acetate] results in increased expression of VPS39 mRNA (PMID 20823114)
- [Estradiol co-treated with the compound co-treated with Medroxyprogesterone Acetate] results in increased expression of WNT5A mRNA (PMID 20823114)
- [Estradiol co-treated with the compound co-treated with Medroxyprogesterone Acetate] results in increased expression of WWTR1 mRNA (PMID 20823114)
- [Estradiol co-treated with the compound co-treated with Medroxyprogesterone Acetate] results in increased expression of ZBTB45 mRNA (PMID 20823114)
- [Estradiol co-treated with the compound co-treated with Medroxyprogesterone Acetate] results in increased expression of ZNF135 mRNA (PMID 20823114)
- [Estradiol co-treated with the compound co-treated with Medroxyprogesterone Acetate] results in increased expression of ZNF530 mRNA (PMID 20823114)
- [Estradiol co-treated with the compound co-treated with Medroxyprogesterone Acetate] results in increased expression of ZSCAN10 mRNA (PMID 20823114)
- [Estradiol co-treated with the compound co-treated with Medroxyprogesterone Acetate] results in increased expression of ZSCAN20 mRNA (PMID 20823114)

Effects on cell and tissue processes:
- the compound results in increased aldosterone biosynthetic process, in Adrenal Cortex (PMID 35987080)
- fluorene-9-bisphenol inhibits the reaction [the compound results in increased aldosterone biosynthetic process], in Adrenal Cortex (PMID 35987080)
- adenosine-3',5'-cyclic phosphorothioate inhibits the reaction [the compound inhibits the reaction [Lipopolysaccharides results in increased apoptotic DNA fragmentation]], in Human Umbilical Vein Endothelial Cells (PMID 16822680)
- adenosine-3',5'-cyclic phosphorothioate inhibits the reaction [the compound inhibits the reaction [TNF results in increased apoptotic DNA fragmentation]], in Human Umbilical Vein Endothelial Cells (PMID 16822680)
- the compound inhibits the reaction [Lipopolysaccharides results in increased apoptotic DNA fragmentation], in Human Umbilical Vein Endothelial Cells (PMID 16822680)
- the compound inhibits the reaction [TNF results in increased apoptotic DNA fragmentation], in Human Umbilical Vein Endothelial Cells (PMID 16822680)
- the compound affects the reaction [Butyric Acid results in increased apoptotic process], in U937 Cells (PMID 9344607)
- the compound inhibits the reaction [Cadmium Chloride results in increased apoptotic process], in U937 Cells (PMID 9344607)
- the compound results in decreased apoptotic process, in Granulocytes (PMID 9312165)
- the compound results in decreased apoptotic process, in Neutrophils (PMID 10770286, 9694511)
- KT 5720 inhibits the reaction [the compound results in decreased apoptotic process], in Neutrophils (PMID 10770286)
- the compound inhibits the reaction [Octreotide results in increased cell cycle], in Caco-2 Cells (PMID 8701039)
- the compound results in decreased cell cycle, in Caco-2 Cells (PMID 8701039)
- [NGF protein co-treated with the compound co-treated with Butyric Acid co-treated with Gangliosides] results in increased cell death, in Neural Crest, Cell Line, Tumor (PMID 8832632)
- sabeluzole inhibits the reaction [[NGF protein co-treated with the compound co-treated with Butyric Acid co-treated with Gangliosides] results in increased cell death], in Neural Crest, Cell Line, Tumor (PMID 8832632)
- the compound results in increased cell differentiation, in HL-60 Cells (PMID 1648909)
- Staurosporine promotes the reaction [the compound results in increased cell differentiation], in HL-60 Cells (PMID 1648909)
- [the compound co-treated with 1-Methyl-3-isobutylxanthine] results in decreased cell population proliferation, in Kidney, Tumor Cells, Cultured (PMID 18769122)
- the compound inhibits the reaction [EGF protein results in increased cell population proliferation], in Kidney Glomerulus, Epithelial Cells, Cells, Cultured (PMID 1662063)
- the compound inhibits the reaction [Octreotide results in increased cell population proliferation], in Caco-2 Cells (PMID 8701039)
- the compound results in decreased cell population proliferation, in T-Lymphocytes, Cells, Cultured (PMID 15342205)
- the compound results in decreased cell population proliferation, in Aorta, Myocytes, Smooth Muscle, Cells, Cultured (PMID 9407516)
- the compound results in decreased cell population proliferation, in Caco-2 Cells (PMID 8701039)
- the compound results in decreased cell population proliferation, in Ovary, Cell Line, Tumor (PMID 10383914)
- the compound results in increased chlorinated hydrocarbon metabolic process, in Caco-2 Cells (PMID 26049102)
- [the compound results in increased chlorinated hydrocarbon metabolic process] which results in increased glutathionylation of Dinitrochlorobenzene, in Caco-2 Cells (PMID 26049102)
- the compound results in increased cortisol biosynthetic process, in Adrenal Cortex (PMID 35987080)
- fluorene-9-bisphenol inhibits the reaction [the compound results in increased cortisol biosynthetic process], in Adrenal Cortex (PMID 35987080)
- [the compound co-treated with Medroxyprogesterone Acetate] results in increased decidualization, in Endometrium, Stromal Cells (PMID 30328349)
- [[the compound co-treated with Medroxyprogesterone Acetate] results in increased decidualization] which results in decreased expression of MIR27B mRNA, in Endometrium, Stromal Cells (PMID 30328349)
- [[the compound co-treated with Medroxyprogesterone Acetate] results in increased decidualization] which results in increased expression of IGFBP1 mRNA, in Endometrium, Stromal Cells (PMID 30328349)
- [[the compound co-treated with Medroxyprogesterone Acetate] results in increased decidualization] which results in increased expression of PRL mRNA, in Endometrium, Stromal Cells (PMID 30328349)
- the compound results in increased glutathione derivative biosynthetic process, in Caco-2 Cells (PMID 26049102)
- [Doxycycline co-treated with the compound co-treated with GDNF protein] affects histone H3-K14 acetylation, in Fetus, Brain, Neurons, Cell Line (PMID 36565944)
- [[Doxycycline co-treated with the compound co-treated with GDNF protein] affects histone H3-K14 acetylation] which binds to NR4A1 promoter, in Fetus, Brain, Neurons, Cell Line (PMID 36565944)
- methylmercuric chloride affects the reaction [[[Doxycycline co-treated with the compound co-treated with GDNF protein] affects histone H3-K14 acetylation] which binds to NR4A1 promoter], in Fetus, Brain, Neurons, Cell Line (PMID 36565944)
- [Doxycycline co-treated with the compound co-treated with GDNF protein] affects histone H3-K27 trimethylation, in Fetus, Brain, Neurons, Cell Line (PMID 36565944)
- [[Doxycycline co-treated with the compound co-treated with GDNF protein] affects histone H3-K27 trimethylation] which binds to NR4A1 promoter, in Fetus, Brain, Neurons, Cell Line (PMID 36565944)
- methylmercuric chloride affects the reaction [[[Doxycycline co-treated with the compound co-treated with GDNF protein] affects histone H3-K27 trimethylation] which binds to NR4A1 promoter], in Fetus, Brain, Neurons, Cell Line (PMID 36565944)
- [Doxycycline co-treated with the compound co-treated with GDNF protein] affects histone H3-K9 acetylation, in Fetus, Brain, Neurons, Cell Line (PMID 36565944)
- [[Doxycycline co-treated with the compound co-treated with GDNF protein] affects histone H3-K9 acetylation] which binds to NR4A1 promoter, in Fetus, Brain, Neurons, Cell Line (PMID 36565944)
- methylmercuric chloride affects the reaction [[[Doxycycline co-treated with the compound co-treated with GDNF protein] affects histone H3-K9 acetylation] which binds to NR4A1 promoter], in Fetus, Brain, Neurons, Cell Line (PMID 36565944)
- the compound results in increased lipid catabolic process, in Adipose Tissue (PMID 184721)
- Halothane inhibits the reaction [the compound results in increased lipid catabolic process], in Adipose Tissue (PMID 184721)
- [Doxycycline co-treated with the compound co-treated with GDNF protein] results in increased neuronal action potential propagation, in Fetus, Brain, Neurons, Cell Line (PMID 36565944)
- methylmercuric chloride inhibits the reaction [[Doxycycline co-treated with the compound co-treated with GDNF protein] results in increased neuronal action potential propagation], in Fetus, Brain, Neurons, Cell Line (PMID 36565944)
- [the compound co-treated with GDNF protein] results in increased neuron differentiation, in Embryo, Mammalian, Mesencephalon, Cell Line, Transformed (PMID 35063473)
- the compound results in increased neuron differentiation, in Fetal Blood, Neural Stem Cells, Cells, Cultured (PMID 31400064)
- the compound results in increased neuron differentiation, in Neurons, Cell Line, Tumor, Adrenergic Neurons (PMID 33034664)
- [the compound results in increased neuron differentiation] which results in increased neuron projection arborization, in Neurons, Cell Line, Tumor, Adrenergic Neurons (PMID 33034664)
- [the compound results in increased neuron differentiation] which results in increased neuron projection extension, in Neurons, Cell Line, Tumor, Adrenergic Neurons (PMID 33034664)
- [Glutamine co-treated with the compound co-treated with GDNF protein] results in increased neuron differentiation, in Mesencephalon, Neural Stem Cells, Cell Line (PMID 33269408)
- [Doxycycline co-treated with the compound co-treated with GDNF protein] results in increased neuron projection development, in Fetus, Brain, Neurons, Cell Line (PMID 36565944)
- methylmercuric chloride inhibits the reaction [[Doxycycline co-treated with the compound co-treated with GDNF protein] results in increased neuron projection development], in Fetus, Brain, Neurons, Cell Line (PMID 36565944)
- [the compound co-treated with 1-Methyl-3-isobutylxanthine co-treated with EGF protein co-treated with FGF2 protein co-treated with NGF protein co-treated with BDNF protein] results in increased neuron projection morphogenesis, in Dental Pulp, Adult Stem Cells, Cells, Cultured (PMID 29698629)
- the compound results in increased positive regulation of calcium ion import across plasma membrane, in HeLa Cells (PMID 15598656)
- Egtazic Acid inhibits the reaction [the compound results in increased positive regulation of calcium ion import across plasma membrane], in HeLa Cells (PMID 15598656)
- the compound results in increased positive regulation of cAMP-dependent protein kinase activity, in Adrenal Cortex (PMID 35987080)
- fluorene-9-bisphenol inhibits the reaction [the compound results in increased positive regulation of cAMP-dependent protein kinase activity], in Adrenal Cortex (PMID 35987080)
- the compound inhibits the reaction [Dinitrochlorobenzene results in increased positive regulation of cell death], in Caco-2 Cells (PMID 26049102)
- Probenecid inhibits the reaction [the compound inhibits the reaction [Dinitrochlorobenzene results in increased positive regulation of cell death]], in Caco-2 Cells (PMID 26049102)
- the compound inhibits the reaction [Ketoconazole inhibits the reaction [Dinoprostone results in increased positive regulation of CREB transcription factor activity]], in Epidermis, Cell Line, Tumor (PMID 12164941)
- the compound inhibits the reaction [Ketoconazole inhibits the reaction [IL4 protein results in increased positive regulation of immunoglobulin production]], in B-Lymphocytes, Cells, Cultured (PMID 12230500)
- the compound inhibits the reaction [Ketoconazole inhibits the reaction [IL4 protein results in increased positive regulation of isotype switching to IgE isotypes]], in B-Lymphocytes, Cells, Cultured (PMID 12230500)
- [the compound co-treated with 1-Methyl-3-isobutylxanthine co-treated with EGF protein co-treated with FGF2 protein co-treated with NGF protein co-treated with BDNF protein] results in increased positive regulation of neuron differentiation, in Dental Pulp, Adult Stem Cells, Cells, Cultured (PMID 29698629)
- the compound affects protein localization, in Caco-2 Cells (PMID 29052767)
- [the compound affects protein localization] which affects the localization of ABCC2 protein, in Caco-2 Cells (PMID 29052767)
- KT 5720 inhibits the reaction [the compound affects protein localization], in Caco-2 Cells (PMID 29052767)
- KT 5720 inhibits the reaction [[the compound affects protein localization] which affects the localization of ABCC2 protein], in Caco-2 Cells (PMID 29052767)
- the compound inhibits the reaction [Mercuric Chloride results in increased reactive oxygen species biosynthetic process], in Keratinocytes, Mitochondria (PMID 22240155)
- the compound results in increased testosterone biosynthetic process, in Adrenal Cortex (PMID 35987080)
- fluorene-9-bisphenol affects the reaction [the compound affects testosterone biosynthetic process], in Adrenal Cortex (PMID 35987080)
- the compound results in increased transepithelial transport, in Caco-2 Cells (PMID 10880878)
- [the compound results in increased transepithelial transport] which results in increased transport of Ions, in Caco-2 Cells (PMID 10880878)
- the compound results in increased xenobiotic transport, in Caco-2 Cells (PMID 26049102)
- [the compound results in increased xenobiotic transport] which results in increased export of S-(2,4-dinitrophenyl)glutathione, in Caco-2 Cells (PMID 26049102)
- Probenecid inhibits the reaction [the compound results in increased xenobiotic transport], in Caco-2 Cells (PMID 26049102)
- Probenecid inhibits the reaction [[the compound results in increased xenobiotic transport] which results in increased export of S-(2,4-dinitrophenyl)glutathione], in Caco-2 Cells (PMID 26049102)

Compound: Bucladesine (MeSH D003994)
